Automatic matches of the figure's words to Homo sapiens gene names (unchecked): SULT1E1, LGALS4, DDIT4

Caption: Detected regulatory circuits. (a) Known direct regulatory circuits. Gal4–Gal80 comprises a negative feedback circuit (see text). The Swi6–Swi4 circuit functions to switch on a new pathway: the transcription of SWI4 depends on Swi6. The complex Swi4–Swi6 (called SBF) is responsible for the transcription of SWI4 as well as for the synthesis of other genes that function in late G1, thus enabling the progression of the cell cycle (,). (b) Known regulatory circuits of order 2 (see text). (c) Regulatory circuits of higher orders. Ste12 and Far1 define a known regulatory circuit of order 4 that is part of the mating pheromone response pathway () and Swi4 and Hog1 define a putative regulatory circuit of order 3. In the Ste12–Far1 circuit, purple arrows mark protein–protein interactions that are part of the known circuit, but are not detected by our method since we are looking for the shortest path between Ste12 and Far1. A complex of Ste4–Ste18 released from activated pheromone receptors recruits three essential regulators to the plasma membrane, and tethers them in close juxtaposition: a scaffold protein, Far1, that carries the guanine nucleotide exchange factor (Cdc24) for the Cdc42 small GTPase; a Cdc42-activated protein kinase Ste20; and a scaffold protein, Ste5, that carries the three-tiered module of protein kinases (Ste11, Ste7, Fus3). The close juxtaposition enables the following interaction series, Cdc24–Cdc42–Ste20–Ste11–Ste7–Kss1–Ste12, which results in the activation of Ste12. The activated Ste12 is a transcription factor of FAR1, as well as of many other genes involved in the pheromone response pathway. (Conventionally, the pathway is described by the interactions of proteins Fus3 and Dig1/Dig2 with Ste12 instead of Kss1, and we would have detected it if we did not look for the shortest path.) For the Swi4–Hog1 circuit, see text.
Paper: Detection of regulatory circuits by integrating the cellular networks of protein–protein interactions and transcription regulation. Esti Yeger-Lotem, et al. Nucleic Acids Res. 2003 Oct 15;31(20):6053-6061. PMC219468, Figure 5
Pathway figure: Detected regulatory circuits
